EC 1.14.15.18: calcidiol 1-monooxygenase

Other names: 25-hydroxycholecalciferol 1-hydroxylase; 25-hydroxycholecalciferol 1-monooxygenase; 25-hydroxyvitamin D-1 alpha hydroxylase; 25-hydroxyvitamin D3 1alpha-hydroxylase; 25-OHD-1 alpha-hydroxylase
Class: Oxidoreductases (EC 1.-.-.-) > Acting on paired donors, with incorporation or reduction of molecular oxygen. The oxygen incorporated need not be derived from O2 (EC 1.14.-.-) > With reduced iron-sulfur protein as one donor, and incorporation of one atom of oxygen (EC 1.14.15.-)
Reaction catalysed:
- calcidiol + 2 reduced [adrenodoxin] + O2 + 2 H(+) = calcitriol + 2 oxidized [adrenodoxin] + H2O
- secalciferol + 2 reduced [adrenodoxin] + O2 + 2 H(+) = calcitetrol + 2 oxidized [adrenodoxin] + H2O
Rhea reactions: calcidiol + 2 reduced [adrenodoxin] + O2 + 2 H(+) = calcitriol + 2 oxidized [adrenodoxin] + H2O (RHEA:20573); secalciferol + 2 reduced [adrenodoxin] + O2 + 2 H(+) = calcitetrol + 2 oxidized [adrenodoxin] + H2O (RHEA:49064)
Comments:
- Formerly EC 1.14.13.13.
Cofactors recorded on its proteins: heme (3)
Pathways recorded on its proteins:
- Hormone biosynthesis; vitamin D biosynthesis (2)
- Hormone biosynthesis; cholecalciferol biosynthesis (1)

Swiss-Prot proteins (3 in 3 organisms):
- Homo sapiens (Human): CYP27B1 (O15528)
- Mus musculus (Mouse): Cyp27b1 (O35084)
- Rattus norvegicus (Rat): Cyp27b1 (O35132)
